Organism: Homo sapiens

Regulation collected from pathway and interaction resources:
AR (Androgen receptor) regulates transcription of [this gene product] [HTRIdb; PMID 20610535]
Binding partners, no direction known: [this gene product] [HINT, HPRD; PMID 16359702]

Intercellular roles and location: intracellular

Target: GMPR
Identifier: P36959
Protein name: GMP reductase 1